Map6d1 (MGI:MGI:3607784)
GO-CAM causal activity model. Organism: Mus musculus.

Annotated activities:
- Map6d1 has calmodulin binding [direct assay: PMID 16837464]
- Map6d1 has microtubule binding [direct assay: PMID 16837464]
- Map6d1 acts causally upstream of or within negative regulation of microtubule depolymerization [direct assay: PMID 16837464]
- Map6d1 acts causally upstream of or within N-terminal peptidyl-L-cysteine N-palmitoylation [direct assay: PMID 16837464]
Other statements:
- Map6d1 (located in Golgi-associated vesicle) [direct assay: PMID 16837464]
- Map6d1 (located in cis-Golgi network) [direct assay: PMID 16837464]